Pathway figure: Simplified native E
Paper: Biosynthesis of Ubiquinone Compounds with Conjugated Prenyl Side Chains . Pyung Cheon Lee, et al. Appl Environ Microbiol. 2008 Nov;74(22):6908-6917. PMC2583475, F1
Candidate Homo sapiens genes, from OCR of the figure and alias matching: C5, CALR, CNOT11, MATN1, ENAH, PLAC8, CISH, PPOX, CS

Caption: Simplified native E. coli UQ-8 and menaquinone-8 pathways and recombinant carotenoid pathways introduced into noncarotenogenic E. coli to direct C30 and C40 carotenoid biosynthesis are depicted. Recombinant enzymes overexpressed in this study in E. coli are boxed. Carotenoid desaturases were overexpressed in E. coli to investigate the production of UQs with conjugated prenyl side chains from E. coli's native UQ-8 pathway. C20 GGPP synthase (CrtE) and C15 FPP synthase (IspA) (boxed), in addition to C25 FGPP synthase (Fgs), and C50 DPP synthase (Dds) (not depicted), were coexpressed with C30 carotenoid desaturase CrtN in E. coli to investigate synthesis of UQs with shorter and longer desaturated prenyl chains. The central three CDBs characteristic for carotenoids are highlighted. Isoprenoid enzymes are as follows: IDI, IPP isomerase; IspA, FPP synthase; IspB, OPP synthase. Carotenoid enzymes are as follows: CrtM, diapophytoene synthase; CrtN, diapophytoene desaturase; CrtE, GGPP synthase; CrtB, phytoene synthase; CrtI, phytoene desaturase; CrtI14, in vitro-evolved phytoene desaturase. Quinone enzymes are as follows: UbiA, p-hydroxybenzoic acid octaprenyl transferase; MenA, 1,4-dihydroxy-2-naphthoate octaprenyltransferase. GPP, geranyl diphosphate.
